A compound

Pathways
* Phenazine biosynthesis (map00405)
* Biosynthesis of secondary metabolites (map01110)

The compound described above: 2-Hydroxylaminobenzoylacetate
KEGG compound C23185
Also called: 3-[2-(Hydroxyamino)phenyl]-3-oxopropanoate
